Pathway figure: TRIM38-mediated negative regulation of TLR3/4-mediated and TNF/IL-1-triggered signaling
Paper: Multifaceted roles of TRIM38 in innate immune and inflammatory responses. Ming-Ming Hu, et al. Cell Mol Immunol. 2017 Apr;14(4):331-338. PMC5380946, Figure 1
Text mining of the figure suggests these Homo sapiens genes: TNF, IL1B, TRAF6, MYD88, WDFY1, TAB2, TAB3, TRIM38, TRAF3, TANK, TBK1, IRF3, ICAM1, IL6, TLR4, TLR3, MEX3B, IRAK1

Caption: TRIM38-mediated negative regulation of TLR3/4-mediated and TNF/IL-1-triggered signaling. After the activation of TLR3/4, TRIM38 is recruited to the adapter protein TRIF, leading to its K48-linked polyubiquitination and degradation, therefore negatively regulating TLR3/4-mediated induction of proinflammatory cytokines and type I IFNs. In the early phase of infection, type I IFNs induce the expression of TRIM38, which in turn mediates the degradation of TAB2/3 by a lysosomal pathway, leading to negative regulation of TNF- and IL-1-triggered signaling and inflammatory response.
